Organism: Thermodesulfovibrio yellowstonii (strain ATCC 51303 / DSM 11347 / YP87)

Member: Glycogen synthase, gene glgA (THEYE_A1492), UniProt B5YG91, EC 2.4.1.21
  [(1->4)-alpha-D-glucosyl](n) + ADP-alpha-D-glucose = [(1->4)-alpha-D-glucosyl](n+1) + ADP + H(+) [RHEA:18189]
  Function: Synthesizes alpha-1,4-glucan chains using ADP-glucose.
  Evidence for the pathway: by sequence model
Member: Glucose-1-phosphate adenylyltransferase, gene glgC (THEYE_A0372), UniProt B5YIR0, EC 2.7.7.27
  alpha-D-glucose 1-phosphate + ATP + H(+) = ADP-alpha-D-glucose + diphosphate [RHEA:12120]
  Evidence for the pathway: by sequence model

Pathway: glycogen biosynthesis (glycan biosynthesis) in Thermodesulfovibrio yellowstonii (strain ATCC 51303 / DSM 11347 / YP87).
